Reaction: Novclobiocin 104 + Pyrrole-2-carbonyl-[pcp] <=> Clorobiocin
KEGG reaction R06775

Equation:
Novclobiocin 104 + Pyrrole-2-carbonyl-[pcp] <=> Clorobiocin

Compounds:
- Clorobiocin (C12032, C35H37ClN2O11)
- Novclobiocin 104 (C12473, C29H32ClNO10)
- Pyrrole-2-carbonyl-[pcp] (C12483, C5H4NOSR)

Substrate-product pairs:
- Clorobiocin / Novclobiocin 104 (RC00055)

Pathways:
- Novobiocin biosynthesis (map00401)
- Biosynthesis of secondary metabolites (map01110)

Orthologs:
- clorobiocin/coumermycin A biosynthesis protein CloN6/CouN6 (cloN6, couN6, K12722)
- clorobiocin/coumermycin A biosynthesis protein CloN7/CouN7 (cloN7, couN7, K12724)

Comment:
- methyltransferase, CloN6
- acyl transferase, CloN7
- incomplete reaction
